chlorobenzilate
Xenopus laevis, Comparative Toxicogenomics Database, MeSH C004659

Interactions in context:
- chlorobenzilate inhibits the reaction [[6-fluorotestosterone co-treated with Norgestrel] binds to and results in increased activity of AR.L protein] (PMID 33049310)
- chlorobenzilate binds to and results in increased activity of ESR2.L protein (PMID 33049310)
- chlorobenzilate binds to and results in increased activity of THRA.L protein (PMID 33049310)
